4,5-Chrysenedicarboxylate <=> 4-Chrysenecarboxylate + CO2
KEGG reaction R09207

Equation:
4,5-Chrysenedicarboxylate <=> 4-Chrysenecarboxylate + CO2

Compounds:
CO2 (C00011, CO2)
4,5-Chrysenedicarboxylate (C18277, C20H12O4)
4-Chrysenecarboxylate (C18283, C19H12O2)

Substrate-product pairs:
4,5-Chrysenedicarboxylate / 4-Chrysenecarboxylate (RC00390)

Pathways:
Polycyclic aromatic hydrocarbon degradation (map00624)
Microbial metabolism in diverse environments (map01120)

Enzymes:
(EC 4.1.1.-)

Comment:
4,5-Chrysenedicarboxylate decarboxylase
